Organism: Corynebacteriaceae
Source: RegPrecise 3
Regulator type: Transcription factor
Regulation mode: repressor
Genomes: Corynebacterium efficiens YS-314 (9 genes); Corynebacterium glutamicum ATCC 13032 (17 genes); Corynebacterium diphtheriae NCTC 13129 (5 genes); Corynebacterium jeikeium K411 (3 genes); Corynebacterium urealyticum DSM 7109 (5 genes); Corynebacterium aurimucosum ATCC 700975 (6 genes); Corynebacterium amycolatum SK46 (3 genes); Corynebacterium kroppenstedtii DSM 44385 (5 genes)
Most common sites: TCGTTGCTTTATCAACAA, TTGTTGATAAAGCAACGA, TTGATGATGCGTCAACAA, TTGTTGATATATCCACAA, TTGTTGACATGACAACAA, TTGTTGACGCATCATCAA

Regulated gene orthologs, most conserved first:
- cg1322 (Predicted polyisoprenoid-binding protein): 8 of 8 genomes (CE1272, cg1322, DIP1027, jk2060, cur_1982, cauri_2527, CORAM0001_1635, ckrop_0391)
- ywcH (Predicted monooxygenase): 6 of 8 genomes (CE1758, cg1848, DIP1436, cur_1546, cauri_1400, ckrop_1424)
- msuE (FMN reductase (EC 1.5.1.29)): 6 of 8 genomes (CE1759, cg1850, DIP1437, cur_1545, cauri_1401, ckrop_1423)
- yqjG (Glutathione S-transferase domain protein): 6 of 8 genomes (CE1359, cg1426, DIP1093, cur_0747, cauri_0351, CORAM0001_1019)
- rosR (Peroxide stress response transcriptional regulator RosR, MarR family): 5 of 8 genomes (CE1273, cg1324, jk2061, cur_1983, ckrop_0692)
- poxB (Pyruvate oxidase (EC 1.2.2.2)): 5 of 8 genomes (DIP1952, jk0715, cauri_2195, CORAM0001_0264, ckrop_0693)
- sodA (Superoxide dismutase (EC 1.15.1.1)): 2 of 8 genomes (CE2765, cg3237)
- msrA (Peptide methionine sulfoxide reductase MsrA (EC 1.8.4.11)): 2 of 8 genomes (CE2764, cg3236)
- cg2329 (putative oxidoreductase): 2 of 8 genomes (CE2021, cg2329)
- cg3084 (oxidoreductase): 2 of 8 genomes (CE2614, cg3084)
- cg3085 (putative alkanal monooxygenase alpha chain): 2 of 8 genomes (cg3085, cauri_0737)
- cg1849 (Hypothetical protein): 1 of 8 genomes (cg1849)
- narK (Nitrate/nitrite transporter): 1 of 8 genomes (cg1345)
- narG (Respiratory nitrate reductase alpha chain (EC 1.7.99.4)): 1 of 8 genomes (cg1344)
- narH (Respiratory nitrate reductase beta chain (EC 1.7.99.4)): 1 of 8 genomes (cg1343)
- narJ (Respiratory nitrate reductase delta chain (EC 1.7.99.4)): 1 of 8 genomes (cg1342)
- narI (Respiratory nitrate reductase gamma chain (EC 1.7.99.4)): 1 of 8 genomes (cg1341)
- cg1150 (Hypothetical protein): 1 of 8 genomes (cg1150)

Regulog: RosR - Corynebacteriaceae
Biological process: Peroxide stress response
Effector: Hydrogen peroxide; Manganese ion, (Mn2+); Iron ion, (Fe2+)
Regulator family: MarR
